Reaction: N-acetyl-D-glucosamine + De-Fuc, reducing GlcNAc removed form of PA6 (w/o peptide linkage) = De-Fuc form of PA6 (w/o peptide linkage) + H2O
Not balanced or not checked.
Compounds:
- N-acetyl-D-glucosamine (MNXM1105935; chebi:506227), C8H15NO6, charge 0, SMILES CC(=O)N[C@H]1C(O)O[C@H](CO)[C@@H](O)[C@@H]1O
- De-Fuc, reducing GlcNAc removed form of PA6 (w/o peptide linkage) (MNXM7257; biggM:s2l2n2m2mn)
- De-Fuc form of PA6 (w/o peptide linkage) (MNXM8517; biggM:s2l2n2m2m)
- H2O (WATER; mnx:WATER), H2O, charge 0, SMILES [H]O[H]

The same reaction in each source database:
- BiGG: N-Acetyl-D-glucosamine + De-Fuc, reducing GlcNAc removed form of PA6 (w/o peptide linkage) = H2O H2O + De-Fuc form of PA6 (w/o peptide linkage)

Names: Endo-beta-N-acetylglucosaminidase; Endo-beta-N-acetylglucosaminidase, lysosomal

Source identifiers: BiGG ENGASE, BiGG ENGASEly
MetaNetX MNXR97919
